Pathway figure: In this model, the tumor growth process is replaced with the cell cycle model from figure 7
Paper: Systems biology by the rules: hybrid intelligent systems for pathway modeling and discovery. William J Bosl. BMC Syst Biol. 2007;1:13-13. PMC1839891, F10
Text mining of the figure suggests these Homo sapiens genes: SMO, GLI2, CDK1, CCND1, APC, GSK3B
Text mining of the figure suggests these Mus musculus genes: Smo, Gli2, Cdk1, Ccnd1, Apc

Caption: In this model, the tumor growth process is replaced with the cell cycle model from figure 7. Components of the hedgehog pathway now interact directly with cyclin D1; mitotic cyclin (cyclin B) is required for Nmyc phosphorylation to the active Nmyc-P state. b. If the cell cycle is activated by injecting Nmyc-P initially, the effect of other components on the cycle can be studied. In this figure, IGF is decreased beginning on day 6, allowing GSK-3β to increase. Nmyc-P is then phosphorylated and degraded. The effects of drug dose will be the same for this model as in figure 9, as the primary action of the drug on Gli2 has not been changed. However, adding details to the cell cycle now allows more detailed investigation of the interaction between the drug, its targets, and cell cycle components.
